Pathway figure: Various modes of autophagy—(A) Pathway demonstrating overall mechanism of autophagy
Paper: The Role of Autophagy in the Mineralization Process of Bone and Dentin. Ian Moran, et al. Int J Mol Sci. 2025 Jul;26(13). PMC12250005, F1

Caption: Various modes of autophagy—(A) Pathway demonstrating overall mechanism of autophagy. (B) Schematic of macroautophagy. (C) Schematic of chaperone-mediated autophagy. (D) Diagram of microautophagy (adapted and reprinted with permissions from Yang et al., 2021 [7])
